# Protoporphyrinogen oxidase (gene PPOX, UniProt P56602, BMDBP00527)

Organism: Bos taurus
Type: enzyme
EC: 1.3.3.4
General function: Involved in oxygen-dependent protoporphyrinogen oxidase
Specific function: Catalyzes the 6-electron oxidation of protoporphyrinogen-IX to form protoporphyrin-IX.

## Reactions
Protoporphyrinogen IX + 3 Oxygen => Protoporphyrin IX + 3 Hydrogen peroxide

## Associated metabolites
Protoporphyrin IX; Protoporphyrinogen IX; FAD

## Pathways
Porphyrin-containing compound metabolism; Protoporphyrin-IX biosynthesis; Protoporphyrin-IX from protoporphyrinogen-IX: step 1/1